Ortholog: fatty acyl-ACP thioesterase A
KEGG ortholog K10782
Symbol: FATA
EC: 3.1.2.14

[Reactions catalysed]
- Oleoyl-[acyl-carrier protein] + H2O <=> Acyl-carrier protein + (9Z)-Octadecenoic acid (R02814)
- Hexadecenoyl-[acyl-carrier protein] + H2O <=> Acyl-carrier protein + (9Z)-Hexadecenoic acid (R08162)
- Octadecanoyl-[acyl-carrier protein] + H2O <=> Acyl-carrier protein + Octadecanoic acid (R08163)
- Long-chain acyl-[acyl-carrier protein] + H2O <=> Acyl-carrier protein + Long-chain fatty acid (R12329)

[Pathways]
- Fatty acid biosynthesis (map00061)
- Metabolic pathways (map01100)

[Functional classification]
- KEGG Orthology (KO) > Brite Hierarchies > Protein families: metabolism > Lipid biosynthesis proteins
- Enzymes > 3. Hydrolases > 3.1  Acting on ester bonds > 3.1.2  Thioester hydrolases > 3.1.2.14  oleoyl-[acyl-carrier-protein] hydrolase
- Lipid biosynthesis proteins > Fatty acid synthase > Component type

[Genes in model organisms]
- Arabidopsis thaliana (thale cress): FaTA, AT4G13050
- Oryza sativa japonica (Japanese rice): 4347505

[Cross-references]
- GO: 0004320

[References]
- Salas JJ and Ohlrogge JB. Characterization of substrate specificity of plant FatA and FatB acyl-ACP thioesterases. Arch Biochem Biophys 403:25-34 (2002) PMID:12061798
